MET
Organism: Homo sapiens
Protein name: Hepatocyte growth factor receptor

Ligands in cell-cell communication lists:
HGF (Hepatocyte growth factor): listed by Baccin 2019 (via LIANA), CellCall (via LIANA), CellChatDB (via LIANA), CellChatDB v2, CellPhoneDB (via LIANA), CellPhoneDB v5, CellTalkDB, Cellinker (via LIANA), ConnectomeDB2025, EMBRACE (via LIANA), Guide to Pharmacology (via LIANA), ICELLNET (via LIANA), ICELLNET v2, LIANA consensus, LRdb, NicheNet v1, NicheNet v2, OmniPath ligrecextra, Pavlicev 2017, Qiao 2014, Ramilowski 2015, Raredon 2019, connectomeDB2020, iTALK; HGF signalling; secreted signaling; ligand-receptor; Growth factor; secreted ligand; literature supported; stimulation; growth factor; MET; PMID 28475121, 15218027, 1846706, 1655405, 15167892, 18495663, 19433454, 22689693, 17981115, 17804794, 16537482, 28534512, 20624990, 24859116, 27147579, 22001117, 20178463, 34064863, 14685170, 8380735, 17667909, 15161915, 37450419, 34210960, 24362531, 23882082, 16397249, 17145710, 22897854, 23331499
DCN (Decorin): listed by Baccin 2019 (via LIANA), CellCall (via LIANA), CellTalkDB, ConnectomeDB2025, EMBRACE (via LIANA), ICELLNET v2, LIANA consensus, LRdb, NicheNet v2, OmniPath ligrecextra, Ramilowski 2015, connectomeDB2020, iTALK; Growth factor; secreted ligand; literature supported; PMID 19433454, 10942781
SEMA5A (Semaphorin-5A): listed by CellTalkDB, EMBRACE (via LIANA), HPMR (via LIANA), LIANA consensus, LRdb, NicheNet v1, NicheNet v2, OmniPath ligrecextra, Ramilowski 2015, Raredon 2019, connectomeDB2020, iTALK; plasma membrane ligand; literature supported; stimulation; MET; PMID 15218527
SEMA4D (Semaphorin-4D): listed by CellTalkDB, EMBRACE (via LIANA), LIANA consensus, LRdb, NicheNet v1, NicheNet v2, OmniPath ligrecextra, Ramilowski 2015, Raredon 2019, connectomeDB2020, iTALK; plasma membrane ligand; literature supported; stimulation; MET; PMID 12198496
LRIG1 (Leucine-rich repeats and immunoglobulin-like domains protein 1): listed by CellTalkDB, LIANA consensus, NicheNet v2; PMID 17178829
TIMP3 (Metalloproteinase inhibitor 3): listed by CellTalkDB, LIANA consensus, NicheNet v2; PMID 11228164
ADAM10 (Disintegrin and metalloproteinase domain-containing protein 10): listed by CellTalkDB, LIANA consensus; PMID 22689693
ADAM17 (Disintegrin and metalloproteinase domain-containing protein 17): listed by CellTalkDB, LIANA consensus; PMID 22689693
LGALS9 (Galectin-9): listed by CellPhoneDB (via LIANA), LIANA consensus
24-Epibrassinolide: listed by MetaLinksDB; metabolite binding; score 339
ANXA1 (Annexin A1): listed by NicheNet v1; predicted
APOB (Apolipoprotein B-100): listed by NicheNet v1; predicted
Adenosine triphosphate: listed by MetaLinksDB; metabolite binding; score 982
C1QA (Complement C1q subcomponent subunit A): listed by ConnectomeDB2025; PMID 32894219
C1QB (Complement C1q subcomponent subunit B): listed by ConnectomeDB2025; PMID 32894219
C1QC (Complement C1q subcomponent subunit C): listed by ConnectomeDB2025; PMID 32894219
CDH1 (Cadherin-1): listed by NicheNet v1; predicted
Chloride ion: listed by MetaLinksDB; metabolite binding; score 800
Fumaric acid: listed by MetaLinksDB; metabolite binding; score 512
Glycerol: listed by MetaLinksDB; metabolite binding; score 825
Guanosine triphosphate: listed by MetaLinksDB; metabolite binding; score 919
L-2,4-diaminobutyric acid: listed by MetaLinksDB; metabolite binding; score 428
L-Fucose: listed by MetaLinksDB; metabolite binding; score 800
PLG (Plasminogen): listed by NicheNet v1; predicted
PLXNB2 (Plexin-B2): listed by NicheNet v1; predicted
PLXNB3 (Plexin-B3): listed by NicheNet v1; predicted
PTPRC (Receptor-type tyrosine-protein phosphatase C): listed by NicheNet v1; predicted
PTPRF (Receptor-type tyrosine-protein phosphatase F): listed by NicheNet v1; predicted
Sodium: listed by MetaLinksDB; metabolite binding; score 816
Sunitinib: listed by MetaLinksDB; metabolite binding; score 464
beta-Sitostenone: listed by MetaLinksDB; metabolite binding; score 428
hepatocyte growth factor (HGF): listed by Kirouac 2010